fatty acid oxidation (steareate)

Organism: Pseudomonas aeruginosa PAO1
Source: PAMDB

Reactions of these enzymes among the pathway's metabolites
1. 3-Oxooctadecanoyl-CoA + Coenzyme A => Acetyl-CoA + Stearoyl-CoA; enzyme: 3-ketoacyl-CoA thiolase (fadA)

Proteins
3-ketoacyl-CoA thiolase (fadA, PA3013); Fatty acid oxidation complex subunit alpha (fadB, PA3014)

Metabolites
Coenzyme A; NADH; Water; 3-Oxooctadecanoyl-CoA; trans-Octadec-2-enoyl-CoA; Adenosine monophosphate; Hydrogen Ion; Adenosine triphosphate; Stearic acid; NAD; Stearoyl-CoA; Acetyl-CoA